Pathway figure: Hypothesized mechanistic diagrams for the effect of PFESA-BP2 exposure on EGF signaling and JAK/STAT signaling based on previous supportive studies
Paper: Dose-Dependent PFESA-BP2 Exposure Increases Risk of Liver Toxicity and Hepatocellular Carcinoma. Grace Kostecki, et al. Curr Issues Mol Biol. 2025 Feb;47(2). PMC11854358, F11
Automatic matches of the figure's words to Homo sapiens gene names (unchecked): EGF, EGFR, EGR1, GRB2, SHC1, SOCS2, PTPN1, NDUFA13, MTOR, JUN, NFKB1, CEBPB

Caption: Hypothesized mechanistic diagrams for the effect of PFESA-BP2 exposure on EGF signaling and JAK/STAT signaling based on previous supportive studies. (A) Our proposed mechanism for the inhibition of EGF signaling at 6.0 mg/kg-day PFESA-BP2 exposure [84]. Inhibition occurred in association with the underexpression of core genes EGFR and EGR1 (depicted in red). (B) Our hypothesis for the mechanism by which PFESA-BP2 exposure at 3.0 mg/kg-day significantly altered genes and downstream regulators within JAK/STAT signaling [85]. The overall pathway was activated at 0.3 mg/kg-day, increasing the activation of STAT and the transcription of target genes. The two downstream oncogenic signaling pathways, MAP2K and PI3K/Akt/mTOR, were activated (depicted in green), increasing cell proliferation and oncogenic activity. The downregulation of SOCS2 (depicted in red) decreases the inhibition of JAK/STAT signaling, increasing its activation and risk of HCC development. (C) Our proposed mechanism for JAK/STAT signaling inhibition by PFESA-BP2 exposure at 6.0 mg/kg-day, decreasing the activation of STAT and the transcription of target genes [86]. Downstream MAP2K and PI3K/Akt/mTOR signaling was activated and inhibited, respectively. Increased MAP2K signaling activates genes involved in transcription. As a result, the overexpression of JUN, a key transcription factor in JAK/STAT signaling, increases cell proliferation and oncogenic activity. Reduced PI3K/Akt/mTOR signaling decreases the activation of STAT and the transcription of target genes. The downregulation of SOCS2 decreases the inhibition of JAK/STAT signaling, increasing the activation of the pathway and risk of HCC development
